Caption: Ergothioneine and ovothiol biosynthetic pathways. (A) Two aerobic ergothioneine biosynthetic pathways. (B) Proposed biosynthetic pathway of ovothiols. (C) OvoA reaction when hercynine 28 was used as the substrate, where OvoA changes its regioselectivity to the Egt1 type. (D) Anaerobic ergothioneine biosynthetic pathway, in which sulfur is incorporated at the ε-position of the hercynine imidazole ring by a rhodanese, EanB. (E) Dominant reaction of the EgtB Y377F mutant.
Paper: Mini-Review: Ergothioneine and Ovothiol Biosyntheses, an Unprecedented Trans-Sulfur Strategy in Natural Product Biosynthesis. Nathchar Naowarojna, et al. Biochemistry. 2018 Jun 19;57(24):3309-3325. PMC6008215, F8
Pathway figure: Ergothioneine and ovothiol biosynthetic pathways
